A human disease entry

Pathogens
* Gardnerella vaginalis

Drugs
* Metronidazole
* Tinidazole
* Secnidazole

The disease described above: Bacterial vaginosis
KEGG disease H01380
Category: Bacterial infectious disease

Bacterial vaginosis (BV) flora is dominated by Gardnerella vaginalis and includes many anaerobic organisms as contrasted with normal lactobacillus-dominated vaginal flora. BV flora is thought to be related to vaginal discharge, poor pregnancy outcomes, pelvic inflammatory disease, postoperative wound infections, endometritis following elective abortions. Additionally, BV flora predisposes women to infection by HIV as well as other Sexually Transmitted Diseases (STDs).

Classification
* Human diseases in ICD-11 classification > 21 Symptoms, signs or clinical findings, not elsewhere classified > Symptoms, signs or clinical findings of the genitourinary system > Symptoms, signs or clinical findings involving the female genital system > MF3A  Vaginal discharge
* Genome-based classification of infectious diseases > Bacterial infections > Infections caused by actinobacteria

Cross-references
* ICD-11: MF3A
* ICD-10: N76
* MeSH: D016585

References
* Yeoman CJ et al. Comparative genomics of Gardnerella vaginalis strains reveals substantial differences in metabolic and virulence potential. PLoS One 5:e12411 (2010) doi:10.1371/journal.pone.0012411
* Martin DH. The microbiota of the vagina and its influence on women's health and disease. Am J Med Sci 343:2-9 (2012) doi:10.1097/MAJ.0b013e31823ea228
